PCDHB3 (Homo sapiens): relations recorded in Comparative Toxicogenomics Database
Pathway Commons computed the links between genes from records about chemicals. Many just mean that two genes share a chemical or a treatment in the cited papers.

PCDHB3 is affected by 4,4'-sulfonyldiphenol [PMID 31601247]; CGP 52608 [PMID 28238834]; aflatoxin B1 [PMID 27153756, 30157460]; atrazine [PMID 22378314]; benzo[a]pyrene [PMID 27901495]; sunitinib [PMID 31533062]; tunicamycin [PMID 22378314].
PCDHB3 is in a complex with RORA.